# ribonucleoside-diphosphate reductase subunit M1
KEGG ortholog K10807
Symbol: RRM1
EC: 1.17.4.1

[Reactions catalysed]
  dADP + Thioredoxin disulfide + H2O <=> Thioredoxin + ADP (R02017)
  dUDP + Thioredoxin disulfide + H2O <=> Thioredoxin + UDP (R02018)
  dGDP + Thioredoxin disulfide + H2O <=> GDP + Thioredoxin (R02019)
  dCDP + Thioredoxin disulfide + H2O <=> Thioredoxin + CDP (R02024)
  2'-Deoxyribonucleoside diphosphate + Tryparedoxin disulfide + H2O <=> Ribonucleoside diphosphate + Tryparedoxin (R08363)
  2'-Deoxyribonucleoside diphosphate + Trypanothione disulfide + H2O <=> Ribonucleoside diphosphate + Trypanothione (R08364)
  5-Fluorodeoxyuridine diphosphate + Thioredoxin disulfide + H2O <=> 5-Fluorouridine diphosphate + Thioredoxin (R11893)

[Pathways]
  Purine metabolism (map00230)
  Pyrimidine metabolism (map00240)
  Glutathione metabolism (map00480)
  Drug metabolism - other enzymes (map00983)
  Metabolic pathways (map01100)
  Nucleotide metabolism (map01232)

[Modules]
  Deoxyribonucleotide biosynthesis, ADP/GDP/CDP/UDP => dATP/dGTP/dCTP/dUTP (M00053)
  Pyrimidine deoxyribonucleotide biosynthesis, UDP => dTTP (M00938)

[Diseases]
  Autosomal recessive progressive external ophthalmoplegia (H01395)

[Functional classification]
  KEGG Orthology (KO) > Brite Hierarchies > Protein families: genetic information processing > DNA repair and recombination proteins
  Enzymes > 1. Oxidoreductases > 1.17  Acting on CH or CH2 groups > 1.17.4  With a disulfide as acceptor > 1.17.4.1  ribonucleoside-diphosphate reductase
  DNA repair and recombination proteins > Eukaryotic type > Other factors with a suspected DNA repair function > Modulation of nucleotide pools

[Genes in model organisms]
  Homo sapiens (human): RRM1
  Mus musculus (house mouse): Rrm1
  Drosophila melanogaster (fruit fly): RnrL
  Caenorhabditis elegans (nematode): rnr-1
  Saccharomyces cerevisiae (budding yeast): RNR1, RNR3
  Arabidopsis thaliana (thale cress): RNR1
  Rattus norvegicus (rat): Rrm1
  Danio rerio (zebrafish): rrm1
  Schizosaccharomyces pombe (fission yeast): cdc22
  Oryza sativa japonica (Japanese rice): 4331059, 4340258

[Cross-references]
  GO: 0004748

[References]
  Qiu W et al. Characterization of enzymatic properties of human ribonucleotide reductase holoenzyme reconstituted in vitro from hRRM1, hRRM2, and p53R2 subunits. Biochem Biophys Res Commun 340:428-34 (2006) doi:10.1016/j.bbrc.2005.12.019
  Domkin V et al. Yeast DNA damage-inducible Rnr3 has a very low catalytic activity strongly stimulated after the formation of a cross-talking Rnr1/Rnr3 complex. J Biol Chem 277:18574-8 (2002) doi:10.1074/jbc.M201553200
  Valsecchi ME et al. Is there a role for the quantification of RRM1 and ERCC1 expression in pancreatic ductal adenocarcinoma? BMC Cancer 12:104 (2012) doi:10.1186/1471-2407-12-104
